Compound: Chromomycin A3
KEGG compound C13569
Also called: Toyomycin; Aburamycin B

[Properties]
* Formula: C57H82O26
* Exact mass: 1182.5094
* Mol weight: 1183.24

[Comment]
* Same as: D02062

[Cross-references]
* CAS: 7059-24-7
* PubChem: 853932
* ChEBI: 34638
* KNApSAcK: C00018673
* NIKKAJI: J92.365F
